Target: ZIC5
Organism: Homo sapiens
Identifier: Q96T25
Protein name: Zinc finger protein ZIC 5

Regulation collected from pathway and interaction resources:
1. TCF7L1 (Transcription factor 7-like 1) induces transcription of ZIC5 [Pavlidis2021; PMID 24648413]

Intercellular roles and location: intracellular